# MEIS3 (Meis homeobox 3)

Organism: Homo sapiens
Source: CollecTRI2
Regulator class: DNA-binding transcription factor
Content: signed links from curated resources and from text mining of abstracts (ExTRI2); counts in brackets are statements of an increase or a decrease

Activated targets (1):
- WNT3A (Wnt family member 3A): ExTRI2; PMID 20356957

Repressed targets (2):
- MEIS3 (Meis homeobox 3): NTNU Curated; PMID 22399680
- MET (MET proto-oncogene, receptor tyrosine kinase): ExTRI2 (0 up, 2 down); PMID 7744183, 33376716

Targets with no sign in the literature, given a positive sign by the database's default rules (3):
- SHH (sonic hedgehog signaling molecule): GEREDB; PMID 17289013
- AKT1 (AKT serine/threonine kinase 1): ExTRI2; PMID 33376716, 7744183
- PDPK1 (3-phosphoinositide dependent protein kinase 1): ExTRI2; PMID 21059917
